Faah (Fatty-acid amide hydrolase 1, P97612), Rattus norvegicus

Lipid metabolism enzyme curated in SwissLipids (SLP:000001428). Curated reactions: 3.

1. H2O + 2-(5Z,8Z,11Z,14Z)-eicosatetraenoylglycerol => (5Z,8Z,11Z,14Z)-eicosatetraenoate + glycerol + H+ (RHEA:26133)
2. H2O + anandamide => ethanolamine + (5Z,8Z,11Z,14Z)-eicosatetraenoate (RHEA:26137)
3. H2O + oleamide => (9Z)-octadecenoate + NH4+ (RHEA:26507)